hygromycin C (cpd47608) in ModelSEED biochemistry

formula C20H42N3O13, charge 3, mass 532.564; SMILES C[NH2+][C@H]1C[C@@H]([NH3+])[C@H](O)[C@@H](O[C@@H]2O[C@H](CO)[C@H](O)[C@H](O[C@H]3O[C@H]([C@H]([NH3+])CO)[C@H](O)[C@H](O)[C@H]3O)[C@@H]2O)[C@@H]1O; InChIKey CNQSAAFHMXIHMM-RSBOJDKMSA-Q

MetaCyc CPD-25583

Formed in:
- ADP-6''-amino-6''-deoxy-D-glycero-alpha-D-galacto-heptose + 3-N-methyltalamine <=> ADP + H+ + hygromycin C (rxn59373)
Consumed in:
- O2 + 2-Oxoglutarate + hygromycin C => H2O + CO2 + Succinate + Hygromycin B (rxn57527)